TCA cycle II (plants and fungi)

Source: MetaCyc pathway diagram

Identifier: PWY-5690

Processes:
1. H2O + acetyl-CoA + oxaloacetate => citrate + coenzyme A + H+
   catalysed by: citrate synthase; PrpC; YPR001W; GltA; citrate synthase (mitochondrial) [mitochondrion]; AarA; GltA (needs or is activated by K+, acetyl-CoA) (inhibited by ATP, 2-oxoglutarate, NADH, propanoyl-CoA, NAD+, carboxymethyl-CoA, oxaloacetate); CitZ
2. citrate <=> cis-aconitate + H2O
   catalysed by: AcnA; aconitase; mitochondrial aconitate hydratase [mitochondrial matrix]; AcnB; Acn; IRP1; YLR304C
3. H2O + cis-aconitate <=> D-threo-isocitrate
   catalysed by: AcnA; Acn; IRP1; mitochondrial aconitate hydratase [mitochondrial matrix]; aconitase; YLR304C; AcnB
4. D-threo-isocitrate + NAD+ => 2-oxoglutarate + NADH + CO2
   catalysed by: isocitrate dehydrogenase (NAD) (Isocitrate dehydrogenase [NAD] subunit gamma, mitochondrial, Isocitrate dehydrogenase [NAD] subunit alpha, mitochondrial, Isocitrate dehydrogenase [NAD] subunit beta, mitochondrial); isocitrate dehydrogenase [NAD] (isocitrate dehydrogenase [NAD] β subunit, isocitrate dehydrogenase [NAD] α subunit); NAD+-dependent isocitrate dehydrogenase (NAD+-dependent isocitrate dehydrogenase catalytic subunit, NAD+-dependent isocitrate dehydrogenase regulatory subunit)
5. 2-oxoglutarate + NAD+ + coenzyme A => CO2 + succinyl-CoA + NADH
   catalysed by: PdhD; 2-ketoglutarate dehydrogenase complex (2-oxoglutarate dehydrogenase E1 component, 2-oxoglutarate dehydrogenase complex, dihydrolipoamide succinyltransferase component, dihydrolipoyl dehydrogenase monomer); OGDH (SucB, Lpd, SucA)
6. ADP + phosphate + succinyl-CoA <=> succinate + ATP + coenzyme A
   catalysed by: succinate-CoA ligase; Succinyl-CoA ligase [ADP-forming] (SucD, SucC); succinyl-CoA synthetase (SucC, SucD) (needs or is activated by Mg2+, ADP); succinyl-CoA synthetase (succinyl-CoA synthetase β subunit, succinyl-CoA synthetase α-2 subunit); (ADP-forming) succinyl-CoA ligase (succinyl-CoA ligase alpha subunit, (ADP-forming) succinyl-CoA ligase beta subunit); succinyl-CoA synthetase; succinyl-CoA synthetase (succinyl-CoA synthetase β subunit, succinyl-CoA synthetase α subunit); succinyl-CoA synthetase (SucC, SucD); succinyl-CoA synthetase [mitochondrion]
7. an electron-transfer quinone + succinate => fumarate + an electron-transfer quinol
   catalysed by: SdhA [membrane]; SDH (succinate dehydrogenase flavoprotein, succinate dehydrogenase cytochrome b, succinate dehydrogenase membrane anchor subunit, succinate dehydrogenase iron-sulfur protein subunit); succinate dehydrogenase complex (complex II subunit 4, complex II subunit 2, complex II subunit 6, complex II subunit 8, complex II subunit 1, complex II subunit 7, complex II subunit 3, complex II subunit 5) (needs or is activated by ATP [mitochondrial membrane part], UQH2 [mitochondrial membrane part]) (inhibited by thenoyl trifluoro acetone [mitochondrial membrane part], oxaloacetate [mitochondrial membrane part])
8. fumarate + H2O <=> (S)-malate
   catalysed by: fumarase; FumC; FumB (inhibited by superoxide); fumarase (inhibited by ATP [mitochondrial matrix], meso-tartrate [mitochondrial matrix], NAD+ [mitochondrial matrix]); fumarate hydratase; FumA (needs or is activated by a [4Fe-4S] iron-sulfur cluster) (inhibited by 2-hydroxy-3-nitropropionate, superoxide, Ag+, Hg2+, Cd2+, Zn2+); FumC (inhibited by citrate, tungstate); FumD; FumE
9. NAD+ + (S)-malate <=> NADH + H+ + oxaloacetate
   catalysed by: malate dehydrogenase; malate dehydrogenase [mitochondrion]; Mdh; malate dehydrogenase (NAD) [chloroplast]; mitochondrial malate dehydrogenase [mitochondrial matrix]; malate dehydrogenase (NAD); cytosolic malate dehydrogenase
